anthocyanidin modification (Arabidopsis)

Source: MetaCyc pathway diagram

Processes:
1. UDP-α-D-glucose + cyanidin => cyanidin-3-O-β-D-glucoside + H+ + UDP
   catalysed by: anthocyanidin 3-O-glucosyltransferase; UDP-glucose:cyanidin 3-O-β-D-glucosyltransferase; flavonoid 3-O-glucosyltransferase; UDP-glucose:cyanidin 3-O-β-D-glucosyltransferase (needs or is activated by Al3+) (inhibited by Hg2+, Mn2+, p-chloromercuribenzoate); At5g17050
2. cyanidin-3-O-β-D-glucoside + 4-coumaroyl-CoA => cyanidin 3-O-β-D-p-coumaroylglucoside + coenzyme A
   catalysed by: anthocyanin acyltransferase (inhibited by sinapoyl-CoA); anthocyanidin glucoside 6''-O-acyltransferase (inhibited by p-chloromercuribenzoate, copper sulfate, iron sulfate, zinc dichloride, zinc sulfate, calcium chloride)
3. cyanidin 3-O-β-D-p-coumaroylglucoside + UDP-α-D-xylose => cyanidin 3-O-β-D-(p-coumaroyl)-sambubioside + UDP
   catalysed by: cyanidin 3-O-glucoside 2-O"-xylosyltransferase
4. UDP-α-D-xylose + cyanidin-3-O-β-D-glucoside => H+ + cyanidin 3-O-β-D-sambubioside + UDP
   catalysed by: anthocyanidin 3-O-glucoside 2''-O-xylosyltransferase (inhibited by 2-methoxyethanol, copper sulfate, iron sulfate, zinc dichloride, cobalt chloride); cyanidin 3-O-glucoside 2-O"-xylosyltransferase
5. 4-coumaroyl-CoA + H+ + cyanidin 3-O-β-D-sambubioside => coenzyme A + cyanidin 3-O-β-D-(p-coumaroyl)-sambubioside
   catalysed by: anthocyanidin glucoside 6''-O-acyltransferase (inhibited by zinc sulfate, copper sulfate, calcium chloride, zinc dichloride, iron sulfate, p-chloromercuribenzoate); anthocyanin acyltransferase (inhibited by sinapoyl-CoA)
6. UDP-α-D-glucose + cyanidin 3-O-β-D-(p-coumaroyl)-sambubioside => UDP + cyanidin 3-O-[2"-O-(xylosyl)-6"-O-(p-coumaroyl) glucoside] 5-O-glucoside
   catalysed by: anthocyanin 5-O-glucosyltransferase
7. H+ + malonyl-CoA + cyanidin 3-O-[2"-O-(xylosyl)-6"-O-(p-coumaroyl) glucoside] 5-O-glucoside => coenzyme A + cyanidin 3-O-[2"-O-(xylosyl)-6"-O-(p-coumaroyl) glucoside] 5-O-malonylglucoside
   catalysed by: anthocyanin 5-O-glucoside 6"-O-malonyltransferase
8. cyanidin 3-O-[2"-O-(xylosyl)-6"-O-(p-coumaroyl) glucoside] 5-O-malonylglucoside + 1-O-sinapoyl-β-D-glucose => D-glucopyranose + cyanidin 3-O-[2"-O-(2"'-O-(sinapoyl) xylosyl) 6"-O-(p-coumaroyl) glucoside] 5-O-[6""-O-(malonyl) glucoside
   catalysed by: AT2G23000
9. cyanidin 3-O-[2"-O-(2"'-O-(sinapoyl) xylosyl) 6"-O-(p-coumaroyl) glucoside] 5-O-[6""-O-(malonyl) glucoside + 1-O-sinapoyl-β-D-glucose => cyanidin 3-O-[2"-O-(2"'-O-(sinapoyl) xylosyl) 6"-O-(p-O-(glucosyl)-p-coumaroyl) glucoside] 5-O-[6""-O-(malonyl) glucoside + sinapate + H+
   catalysed by: acyl-glucose dependent anthocyanin glucosyltransferase

Identifier: PWY-7450
